elfn2a (ZFIN:ZDB-GENE-080327-26)
Organism: Danio rerio
Type: Gene Ontology causal activity model

Annotated activities:
- elfn2a has protein binding [PMID 19765300]